Organism: Cereibacter sphaeroides (strain ATCC 17025 / ATH 2.4.3) (Rhodobacter sphaeroides)

Sub-pathway: L-tryptophan from chorismate
Step 2 of 5: Anthranilate phosphoribosyltransferase, gene trpD (Rsph17025_3098), UniProt A4WX68, EC 2.4.2.18
  N-(5-phospho-beta-D-ribosyl)anthranilate + diphosphate = 5-phospho-alpha-D-ribose 1-diphosphate + anthranilate [RHEA:11768]
  Cofactors: Mg(2+)
  Evidence for the pathway: by sequence model
Step 4 of 5: Indole-3-glycerol phosphate synthase, gene trpC (Rsph17025_3097), UniProt A4WX67, EC 4.1.1.48
  1-(2-carboxyphenylamino)-1-deoxy-D-ribulose 5-phosphate + H(+) = (1S,2R)-1-C-(indol-3-yl)glycerol 3-phosphate + CO2 + H2O [RHEA:23476]
  Evidence for the pathway: by sequence model
Step 5 of 5: Tryptophan synthase alpha chain, gene trpA (Rsph17025_0349), UniProt A4WPE1, EC 4.2.1.20
  (1S,2R)-1-C-(indol-3-yl)glycerol 3-phosphate + L-serine = D-glyceraldehyde 3-phosphate + L-tryptophan + H2O [RHEA:10532]
  Evidence for the pathway: by sequence model

Pathway: L-tryptophan biosynthesis (amino-acid biosynthesis) in Cereibacter sphaeroides (strain ATCC 17025 / ATH 2.4.3) (Rhodobacter sphaeroides).
